Reaction: O2 + 2-Deoxy-D-galactose <-> H2O2 + 2-Deoxy-D-galacto-hexodialdose (SABIO-RK)

Gibberella zeae: galactose oxidase (EC 1.1.3.9).
  - O2 + 2-Deoxy-D-galactose => H2O2 + 2-Deoxy-D-galacto-hexodialdose; rate law Michaelis-Menten; pH 7, 22 °C; concentration(unknown compound) 0.00025 katal l^-1, Km(2-Deoxy-D-galactose) 0.45 M